Organism: Homo sapiens
Source: DisGeNet, disease

Members (17):
- APP, AVP, CSF2, GNAI1, GNAI3, GRP, HRH3, IL1A, IL2, IL6, NGF, PDYN, POMC, PREP, SIGMAR1, TAC1, TRH

Category: Temporary Amnesia